L1cam-Itga5 complex
Mus musculus, CORUM

The L1 adhesion molecule is a member of the immunoglobulin superfamily shared by neural and immune cells. In the nervous system L1 can mediate cell binding by a homophilic mechanism. VLA-5, an RGD-specific fibronectin receptor on a wide variety of cell types, can bind to murine L1. Mouse ESb-MP cells expressing VLA-5 and L1 could be induced to aggregate in the presence of specific mAbs to CD24 (heat-stable antigen), a highly and heterogeneously glycosylated glycophosphatidylinositol-linked differentiation antigen of hematopoietic and neural cells.

Synonyms: L1-Vla5 complex
Functions: protein binding involved in cell-cell adhesion; cell aggregation
Cell line: ESb-MP cells
Purification: enzyme linked immunosorbent assay
Reference: PMID 8557754

Subunits (2):
- Itga5 (integrin alpha 5 (fibronectin receptor alpha)): Integrin alpha-5
- L1cam (L1 cell adhesion molecule): Neural cell adhesion molecule L1
